ModelSEED biochemistry: reactions without an EC number (Primary Database) (part 43 of 108)

21104 reactions.

(3Z)-Phytochromobilin <=> (3E)-phytochromobilin
  unnamed reaction, rxn47629; dG'0 0.0 +/- 0.0 kcal/mol (eQuilibrator); MetaCyc RXN-13968
O2 + Reduced flavin + cotinine <=> H2O + H+ + Flavin + trans-3'-hydroxycotinine
  unnamed reaction, rxn47630; MetaCyc RXN66-161
galactosaminyl-alpha1,3-N,N'-diacetylbacillosaminyl-alpha1-diphospho-di-trans,octa-cis-undecaprenol + UDP-D-galactopyranose <=> UDP + H+ + (galactosaminyl)2-N,N'-diacetylbacillosaminyl-alpha1-diphospho-di-trans,octa-cis-undecaprenol
  unnamed reaction, rxn47632; dG'0 -1.5 +/- 0.5 kcal/mol (eQuilibrator); MetaCyc RXN-13315
NAD + 7Z-hexadec-7-enoyl-ACPs <=> NADH + H+ + 2E-7Z-hexadeca-2-7-dienoyl-ACPs
  unnamed reaction, rxn47633; MetaCyc RXN-16624
NAD + Meromycolyl-ACP <=> NADH + H+ + Trans-Delta2-meromycolyl-ACP
  unnamed reaction, rxn47635; MetaCyc RXN-18468
H+ + Vitamin K1 + NADH-P-OR-NOP <=> Phytonadiol + NAD-P-OR-NOP
  unnamed reaction, rxn47637; MetaCyc RXN-19671
H2O + ginsenoside Rd => D-Glucose + ginsenoside F2
  unnamed reaction, rxn47638; dG'0 -3.2 +/- 0.4 kcal/mol (eQuilibrator); MetaCyc RXN-11133
(3R)-3-hydroxy-16-methoxy-1,2-didehydro-2,3-dihydrotabersonine <=> 3-epoxy-16-methoxy-2,3-dihydrotabersonine
  unnamed reaction, rxn47639; MetaCyc RXN-18617
H+ + Malonyl-CoA + (7Z,10Z,13Z,16Z)-Docosatetraenoyl-CoA <=> CoA + CO2 + (9Z,12Z,15Z,18Z)-3-oxotetracosa-9,12,15,18-tetraenoyl-CoA
  unnamed reaction, rxn47640; MetaCyc RXN-16081; Rhea 36479, 36480, 36481, 36482
Amaranthin + 1-O-coumaroyl-beta-D-glucose <=> D-Glucose + 4-coumaroylamaranthin
  unnamed reaction, rxn47641; dG'0 -0.2 +/- 0.3 kcal/mol (eQuilibrator); MetaCyc RXN-8492
2-Hydroxyflavanones <=> Open-tautomer-2-hydroxyflavanones
  unnamed reaction, rxn47644; MetaCyc RXN-18731
D-Hexose + Acceptor <=> 23-Didehydropyranoses + Donor-H2
  unnamed reaction, rxn47646; MetaCyc RXN-7963; not balanced as written (CPDFORMERROR)
3-Hydroxy-Terminated-DNAs + A-5-prime-PP-5-prime-DNA <=> AMP + 2 H+ + DNA-N
  unnamed reaction, rxn47647; MetaCyc RXN-17919
H2O + Double-Stranded-DNAs <=> 5-Phosphomononucleotides + Single-Stranded-DNAs
  unnamed reaction, rxn47648; MetaCyc RXN0-5039; not balanced as written (MI:C:-10/H:-17/O:-11/P:-2/R:-3)
(3S)-3,4-dihydroxy-2-oxobutanoate <=> (2S)-2,4-dihydroxy-3-oxobutanoate
  unnamed reaction, rxn47649; dG'0 -0.0 +/- 0.0 kcal/mol (eQuilibrator); MetaCyc RXN-18592; Rhea 52564, 52565, 52566, 52567
H2O + Gentiobiose <=> 2 D-Glucose
  unnamed reaction, rxn47650; dG'0 -1.8 +/- 0.5 kcal/mol (openTECR); MetaCyc RXN-10772
UDP-xylose + GlcA-Xyl-Rbo5Px2-GalNAc-GlucNAc-Man6P-R <=> UDP + H+ + XylGlcAXylRbo5Px2GalNAcGlucNAcMan6PR
  unnamed reaction, rxn47651; MetaCyc RXN-19404
all-trans-Hexaprenyl diphosphate => PPi + beta-hexaprene
  unnamed reaction, rxn47652; MetaCyc RXN-18979; Rhea 54504, 54505, 54506, 54507
NAD + 2-(glutathion-S-yl)-2-methylbut-3-en-1-ol <=> NADH + H+ + 2-(glutathion-S-yl)-2-methylbut-3-enal
  unnamed reaction, rxn47653; dG'0 6.9 +/- 0.3 kcal/mol (eQuilibrator); MetaCyc RXN-17593; Rhea 49604, 49605, 49606, 49607
NADP + 2-Hydroxymethylbenzoic acid <=> NADPH + H+ + o-Formylbenzoic acid
  unnamed reaction, rxn47654; dG'0 6.9 +/- 0.3 kcal/mol (eQuilibrator); MetaCyc RXN-18386
H2O + NADP + 4-(6-hydroxy-pyridin-3-yl)-4-oxobutanal => NADPH + 2 H+ + 6-Hydroxy-3-succinoylpyridine
  unnamed reaction, rxn47655; dG'0 -8.6 +/- 0.4 kcal/mol (eQuilibrator); MetaCyc RXN-16530
ATP + ACP + pseudomonate B <=> PPi + AMP
  unnamed reaction, rxn47656; MetaCyc RXN-19872; not balanced as written (MI:C:-37/H:-64/N:-2/O:-16/P:-1/R:-1/S:-1|CI:2)
(4Z,7S,8E,10Z,13E,15Z,17S,19Z)7-hydroperoxy-17-hydroxydocosa-4,8,10,13,15,19-hexaenoate => H2O + 7,8-epoxy-17S-hydroxy-docosahexaenoate
  unnamed reaction, rxn47657; MetaCyc RXN66-514
ACYL-COA + CPD-19886 <=> CoA + Phosphatidyl-myo-inositol-Man-6-acyl-Man
  unnamed reaction, rxn47658; MetaCyc RXN-18609
2-Aminobut-2-enoate => 2-iminobutanoate
  unnamed reaction, rxn47659; MetaCyc RXN-15121
H2O + Proteins-with-N-terminal-L-arginine <=> L-Arginine + N-Terminal amino acid
  unnamed reaction, rxn47661; MetaCyc RXN0-3261
3-C-gluc-tautomer-2-hydroxyflavanones <=> H2O + H+ + CPD-20048
  unnamed reaction, rxn47662; MetaCyc RXN-18754
ATP + S-Adenosyl-L-methionine + L-Valine + CPD-17916 <=> PPi + AMP + S-Adenosyl-homocysteine + 2 H+ + CPD-17917
  aureobasidin A synthetase, rxn47663; MetaCyc RXN-16638
(2E,4Z,6E)-5-formyl-2-hydroxy-8-oxoocta-2,4,6-trienoate => 2-hydroxy-3-[(1E)-3-oxoprop-1-en-1-yl]-2H-pyran-6-carboxylate
  unnamed reaction, rxn47666; MetaCyc RXN-16814
NADP + 1,3,4-butanetriol <=> NADPH + H+ + (3R)-3,4-dihydroxybutanal
  unnamed reaction, rxn47667; dG'0 6.9 +/- 0.3 kcal/mol (eQuilibrator); MetaCyc RXN0-7154
H2O + NAD-P-OR-NOP + arabidopaldehyde <=> 2 H+ + NADH-P-OR-NOP + arabidopate
  unnamed reaction, rxn47668; MetaCyc RXN-16812
O2 + H+ + NADH-P-OR-NOP + preaspyridone A <=> 2 H2O + NAD-P-OR-NOP + aspyridone A
  unnamed reaction, rxn47670; MetaCyc RXN-15919
H2O + NAD + 2-(glutathion-S-yl)-2-methylbut-3-enal => NADH + 2 H+ + 2-(glutathion-S-yl)-2-methylbut-3-enoate
  unnamed reaction, rxn47673; dG'0 -9.0 +/- 0.4 kcal/mol (eQuilibrator); MetaCyc RXN-17594; Rhea 49608, 49609, 49610, 49611
Glycolaldehyde + NAD-P-OR-NOP <=> H+ + Glyoxal + NADH-P-OR-NOP
  unnamed reaction, rxn47674; MetaCyc RXN-19387
S-Adenosyl-L-methionine + 4H-1-benzopyran-4-one, 5,8-dihydroxy-6,7-dimethoxy-2-(4-methoxyphenyl)- <=> S-Adenosyl-homocysteine + H+ + Gardenin B
  unnamed reaction, rxn47675; MetaCyc RXN-14639
H2O + H+ + N-carbobenzyloxy-L-glutamine => CO2 + L-Glutamine + Phenylcarbinol
  unnamed reaction, rxn47676; MetaCyc RXN-19542
2 Acceptor + Carotenoid-beta-end-group <=> 2 Donor-H2 + Carotenoid-chi-end-group
  unnamed reaction, rxn47677; MetaCyc RXN-19144; not balanced as written (CPDFORMERROR)
H2O + Man7GlcNAc2-protein-A12B12 <=> beta-D-Mannose + Man6-GlcNAc2-protein-A12B2
  unnamed reaction, rxn47678; MetaCyc RXN-18931
H2O + NAD + Hydroxypyruvaldehyde phosphate <=> NADH + 2 H+ + 3-Phosphonooxypyruvate
  unnamed reaction, rxn47679; dG'0 -5.0 +/- 0.5 kcal/mol (eQuilibrator); MetaCyc RXN-17808
O2 + Reduced flavin + 2alpha-hydroxy-ent-isokaurene <=> H2O + H+ + Flavin + ent-isokaurene-2beta,3beta-diol
  unnamed reaction, rxn47680; MetaCyc RXN-18938
H+ + Farnesyldiphosphate + 12-ethyl-8-propylbacteriochlorophyllide d <=> PPi + 12-ethyl-8-propylbacteriochlorophyll d
  unnamed reaction, rxn47681; MetaCyc RXN-17439
2 S-Adenosyl-L-methionine + S-demethyl-thiocoraline dithiol <=> 2 S-Adenosyl-homocysteine + 2 H+ + thiocoraline dithiol
  unnamed reaction, rxn47682; MetaCyc RXN-17174
S-Adenosyl-L-methionine + Demethylsulochrin <=> S-Adenosyl-homocysteine + Sulochrin
  desmethylsulochrin O-methyltransferase, rxn47685; MetaCyc RXN-13551
Propionyl-CoA + Carnitine <=> CoA + O-propanoyl-L-carnitine
  unnamed reaction, rxn47686; dG'0 -0.2 +/- 0.0 kcal/mol (openTECR); MetaCyc RXN-18367; Rhea 44976, 44977, 44978, 44979
NADP + (3R)-hydroxyadrenoyl-CoA <=> NADPH + H+ + (7Z,10Z,13Z,16Z)-3-oxodocosa-7,10,13,16-tetraenoyl-CoA
  unnamed reaction, rxn47687; dG'0 6.4 +/- 0.3 kcal/mol (eQuilibrator); MetaCyc RXN-16112; Rhea 39323, 39324, 39325, 39326
dihydroxydeoxyflexixanthin => H2O + deoxyflexixanthin
  unnamed reaction, rxn47688; MetaCyc RXN-19182
3 O2 + Androstenedione + 3 Reduced flavin <=> 4 H2O + Formate + 4 H+ + Estrone + 3 Flavin
  unnamed reaction, rxn47689; MetaCyc RXN-14746
Demethyl-desacetyl-rifamycin S + Donor-H2 <=> H+ + Demethyl-desacetyl-rifamycin SV + Acceptor
  unnamed reaction, rxn47690; MetaCyc RXN-9609; not balanced as written (CPDFORMERROR)
O2 + 2 H+ + 2 Reduced-ferredoxins + Pseudomonic-Acid-B-ACP <=> 2 H2O + 2 Oxidized-ferredoxins + MupU-Product
  unnamed reaction, rxn47691; MetaCyc RXN-19863
CMP-N-acetylneuraminate + Neolactooctaosylceramides <=> CMP + H+ + Neu-23-neolactoheptaosylceramides
  unnamed reaction, rxn47692; MetaCyc RXN-18311
S-Adenosyl-L-methionine + glandicoline B <=> S-Adenosyl-homocysteine + H+ + meleagrin
  unnamed reaction, rxn47693; MetaCyc RXN-16145
H2O + Man6GlcNAc2-protein-A123 <=> beta-D-Mannose + Mannosyl5-N-Glycans
  unnamed reaction, rxn47694; MetaCyc RXN-18918
UDP-glucose + (+)-sesaminol 2-O-beta-D-glucoside <=> UDP + H+ + (+)-sesaminol 2-O-beta-D-gentiobioside
  unnamed reaction, rxn47697; dG'0 -3.0 +/- 0.6 kcal/mol (eQuilibrator); MetaCyc RXN-13819
O2 + 2 H+ + Adonirubin + 2 Reduced-ferredoxins <=> H2O + 3,3'-dihydroxy-4,4'-diketo-beta,beta-carotene + 2 Oxidized-ferredoxins
  unnamed reaction, rxn47698; MetaCyc RXN-8187
H2O + Inositol 1,2,3,5,6-pentakisphosphate <=> Phosphate + 1D-myo-inositol (2,3,4,5) tetrakisphosphate
  unnamed reaction, rxn47699; dG'0 1.0 +/- 0.4 kcal/mol (eQuilibrator); MetaCyc RXN-17495; Rhea 68312, 68313, 68314, 68315
NADH + O2 + H+ + Propane => H2O + NAD + Optal
  unnamed reaction, rxn47700; MetaCyc RXN-17639
ATP + L-Glutamate + ACP <=> PPi + AMP
  unnamed reaction, rxn47701; MetaCyc RXN-19485; not balanced as written (MI:C:-16/H:-29/N:-3/O:-10/P:-1/R:-1/S:-1|CI:2)
O2 + Stemod-13(17)-ene + Reduced flavin <=> H2O + H+ + Flavin + 9beta-stemod-13(17)-en-19-ol
  syn-stemod-13(17)-ene monooxygnease, rxn47703; MetaCyc RXN-15438
H+ + 8,11,14-Icosatrienoyl-CoA + RH <=> CoA + CPD-17283
  unnamed reaction, rxn47705; MetaCyc RXN-16044; not balanced as written (CI:-1)
O2 + 2 H+ + 4alpha-hydroxymethyl-4beta-methyl-5alpha-cholesta-8,24-dien-3beta-ol + 2 FERROCYTOCHROME-B5 <=> 2 H2O + 4alpha-formyl-4beta-methyl-5alpha-cholesta-8,24-dien-3beta-ol + 2 FERRICYTOCHROME-B5
  4alpha-hydroxymethyl-4beta-methyl-5alpha-cholesta-8,24-dien-3beta-ol dehydrogenase, rxn47706; MetaCyc RXN66-311
2 S-Adenosyl-L-methionine + Donor-H2 + N-acetyldemethylphosphinothricyl-L-alanyl-L-leucine <=> S-Adenosyl-homocysteine + L-Methionine + 2 H+ + 5'-Deoxyadenosine + Acceptor + N-acetylphosphinothricyl-L-alanyl-L-leucine
  unnamed reaction, rxn47707; MetaCyc RXN-17197; not balanced as written (CPDFORMERROR)
H2O + Insulin-B-chains <=> H+ + 2 Peptides-holder
  unnamed reaction, rxn47708; MetaCyc RXN-12866
O2 + Reduced flavin + 11-hydroxycucurbitadienol <=> 2 H2O + H+ + Flavin + 11-oxocucurbitadienol
  unnamed reaction, rxn47709; MetaCyc RXN-18954
Acetyl-CoA + (2R,3S)-trans-coutarate <=> CoA + 2-O-acetyl-3-O-trans-(p-coumaroyl)-meso-tartarate
  acetyl-CoA coutarate acyltransferase, rxn47710; dG'0 1.1 +/- 0.6 kcal/mol (eQuilibrator); MetaCyc RXN-15360
dATP + 2 Hydrogen oxide => H2O + 2-hydroxy-dATP
  unnamed reaction, rxn47711; MetaCyc RXN-14290
O2 + 2,4-Dibromophenol + 2 Reduced-ferredoxins + 3,5-dibromobenzene-1,2-diol <=> 2 H2O + 2 Oxidized-ferredoxins + 2,4-dibromo-6-(2,4-dibromo-6-hydroxyphenoxy)phenol
  unnamed reaction, rxn47712; MetaCyc RXN-19119
3 O2 + 5 H+ + Cycloartenol + 6 FERROCYTOCHROME-B5 <=> 4 H2O + 4alpha-carboxy,4beta,14alpha-dimethyl-9beta,19-cyclo-5alpha-cholest-24-en-3beta-ol + 6 FERRICYTOCHROME-B5
  unnamed reaction, rxn47713; MetaCyc RXN-19721
NADPH + O2 + H+ + 8-O-methylfusarubinaldehyde => H2O + NADP + 8-O-methyl-5-hydroxy-fusarubinaldehyde
  unnamed reaction, rxn47714; MetaCyc RXN-16859
H2O + Biochanin A-beta-D-glucoside <=> D-Glucose + H+ + Biochanin A
  unnamed reaction, rxn47715; MetaCyc RXN-4705
H2O + beta-tabtoxin <=> L-Threonine + tabtoxinine-beta-lactam
  unnamed reaction, rxn47716; MetaCyc RXN-19255
UDP-glucose + Calycosin <=> UDP + 3'-hydroxy-4'-methoxyisoflavone-7-O-beta-D-glucoside
  unnamed reaction, rxn47717; MetaCyc RXN-16373
NAADP => Niacin + 2'-phospho-cyclic ADP-ribose
  unnamed reaction, rxn47718; MetaCyc RXN-13972
6 NADPH + 6 H+ + 3 D-methylmalonyl-CoA + ACP + Long-Chain-Acyl-CoAs <=> 3 H2O + 6 NADP + 4 CoA + 3 CO2
  unnamed reaction, rxn47719; MetaCyc RXN-17254; not balanced as written (MI:C:-33/H:-60/N:-2/O:-8/P:-1/R:-2/S:-1|CI:5)
H+ + Malonyl-CoA + Stearidonoyl-CoA <=> CoA + CO2 + (8Z,11Z,14Z,17Z)-3-oxoicosa-8,11,14,17-tetraenoyl-CoA
  unnamed reaction, rxn47720; MetaCyc RXN-16019; Rhea 35391, 35392, 35393, 35394
UDP-glucose + Flavonols <=> UDP + H+ + Flavonol-7-O-beta-D-glucosides
  unnamed reaction, rxn47721; MetaCyc 2.4.1.237-RXN; not balanced as written (MI:H:1/O:1/R:-1)
Adenine + 2 Hydrogen oxide => H2O + H+ + 2-oxoadenine
  unnamed reaction, rxn47724; MetaCyc RXN-15139
Salicyl-L-cysteinyl-PchE <=> H2O + CPD-12088
  unnamed reaction, rxn47725; MetaCyc RXN-11118
ETF-Oxidized + (5Z)-dodec-5-enoyl-CoA <=> ETF-Reduced + (2E,5Z)-dodecenoyl-CoA
  unnamed reaction, rxn47726; MetaCyc RXN-17796
CPD3DJ-82 + O-Glucosylsterols <=> Sterols + Glucosyl-acyl-sphinganines
  unnamed reaction, rxn47727; MetaCyc RXN-7801
L-Arginine + Deaminated-Amine-Donors <=> H+ + 2-Oxo-5-guanidinopentanoate + Aminated-Amine-Donors
  arginine-acceptor transaminase, rxn47729; MetaCyc RXN-15645; not balanced as written (CI:1)
2 methanesulfenate => H2O + dimethyl thiosulfinate
  unnamed reaction, rxn47730; MetaCyc RXN-16199
H2O + LysW-L-ornithine <=> Ornithine + alpha-Aminoadipate carrier protein LysW
  unnamed reaction, rxn47731; MetaCyc RXN-15004
H2O + NAD + 2-hydroxy-2-methyl-butanal => NADH + 2 H+ + 2-hydroxy-2-methylbutanoate
  unnamed reaction, rxn47733; dG'0 -8.6 +/- 0.4 kcal/mol (eQuilibrator); MetaCyc RXN-17673
4-hydroxy-4-(4-hydroxy-3-methoxyphenyl)-tetrahydrofuro[3,4-c]furan-1-one <=> 4-(4-hydroxy-3-methoxybenzoyl)-3-(hydroxymethyl)oxolan-2-one
  unnamed reaction, rxn47734; MetaCyc RXN-19412
H2O + Antheraxanthin => L-Ascorbate + H+ + Violaxanthin
  violaxanthin:ascorbate oxidoreductase, rxn47736; MetaCyc RXN-7984; not balanced as written (MI:C:-6/H:-6/O:-6)
O2 + 2-Oxoglutarate + Luteoforol => 2 H2O + CO2 + Succinate + Luteolinidin
  luteoforol oxygenase, rxn47737; MetaCyc RXN-14423
S-Adenosyl-L-methionine + Apigenin <=> S-Adenosyl-homocysteine + H+ + Genkwanin
  unnamed reaction, rxn47738; MetaCyc RXN-14661
H2O + 2 hexadeca-4,7,10,13-tetraene-1-oyl-CoA <=> 2 CoA + H+ + hentriaconta-3,6,9,12,19,22,25,28-octaene-16-one-15-oate
  unnamed reaction, rxn47739; dG'0 -0.5 +/- 0.7 kcal/mol (eQuilibrator); MetaCyc RXN-18560
H2O + geranyl 6-O-beta-D-xylopyranosyl-beta-D-glucopyranoside <=> Geraniol + beta-Primeverose
  geranyl beta-primeverosidase, rxn47740; dG'0 -1.6 +/- 0.4 kcal/mol (eQuilibrator); MetaCyc RXN-13691
O2 + 2 pentahydroxychalcone 4'-O-glucoside => 2 H2O + 2 Aureusidin 6-O-glucoside
  2',4,4',6'-tetrahydroxychalcone:oxygen oxidoreductase, rxn47742; MetaCyc RXN-3102
S-Adenosyl-L-methionine + Donor-H2 + N-6-isopentyl adenosine-37 tRNA + Sulfurated-Sulfur-Acceptors <=> L-Methionine + H+ + 5'-Deoxyadenosine + Acceptor + Unsulfurated-Sulfur-Acceptors + 2-sulfanyl-N6-dimethylallyladenosine37 in tRNA
  unnamed reaction, rxn47743; MetaCyc RXN-14480; not balanced as written (CPDFORMERROR)
DMAPP + 4,6--diprenylphlormethylbutanophenone => PPi + H+ + adlupulone
  unnamed reaction, rxn47744; MetaCyc RXN-18450; Rhea 51800, 51801, 51802, 51803
H2O + 20-Glc-Glc-Protopanaxadiol-ginsenosides <=> D-Glucose + 20-Glc-Protopanaxadiol-ginsenosides
  unnamed reaction, rxn47745; MetaCyc RXN-14622
UDP-L-rhamnose + quercetin-3-gentiobioside <=> UDP + quercetin 3-O-[glucopyranosyl(1->6)glucopyranoside]-7-O-rhamnopyranoside
  unnamed reaction, rxn47746; MetaCyc RXN-14012
3-OH-Meromycolyl-ACP-46-and-up <=> H2O + Trans-Delta2-meromycolyl-ACP-46-and-up
  unnamed reaction, rxn47747; MetaCyc RXN-18470
2 S-Adenosyl-L-methionine + Menaquinone6 + Reduced-flavodoxins <=> S-Adenosyl-homocysteine + L-Methionine + 5'-Deoxyadenosine + Oxidized-flavodoxins + 8-methylmenaquinone-6
  unnamed reaction, rxn47748; MetaCyc RXN-18516; not balanced as written (CI:-2)
H2O + RNA-Containing-Cytidine-Adenosine <=> 2 H+ + 5prime-Hydroxy-Adenosine-3prime-RNA + RNA-3prime-Cytidine-3prime-P
  unnamed reaction, rxn47749; MetaCyc RXN-19938
UDP-glucose + (1-O-phosphoryl-N-acetyl-beta-D-galactosaminyl)-(1->6)-beta-D-glucosyl-(1->3)-(1-O-phosphoryl-N-acetyl-beta-D-galactosaminyl)-sn-glycerophospho-4-O-N-acetyl-beta-D-mannosaminyl-(1->4)-N-acetyl-alpha-D-glucosaminyl-diphospho-ditrans,octacis-undecaprenol <=> UDP + H+ + Glc-GalNAc-P-Glc-GalNAc-P-Gro-P-ManNAc-GlcNAc-PP-undecaprenol
  unnamed reaction, rxn47750; dG'0 -0.1 +/- 0.7 kcal/mol (eQuilibrator); MetaCyc RXN-18060
1'-Hydroxy-gamma-carotene => 1'-hydroxy-1',2'-dihydro-beta,psi-caroten-4'-one
  unnamed reaction, rxn47752; MetaCyc RXN-16056; not balanced as written (MI:H:-2/O:1)
ATP + H+ + Docosanoate <=> PPi + (behenoyl)adenylate
  unnamed reaction, rxn47753; MetaCyc RXN-17216; Rhea 59200, 59201, 59202, 59203
H2O + guanosine 2'-monophosphate <=> Phosphate + Guanosine
  unnamed reaction, rxn47754; MetaCyc RXN-14512
H2O + 2-(glutathion-S-yl)-2-carboxypropane <=> Glycine + gamma-L-glutamyl-(S)-2-carboxypropyl-L-cysteine
  unnamed reaction, rxn47756; dG'0 -2.5 +/- 0.6 kcal/mol (eQuilibrator); MetaCyc RXN-16192
H+ + CPD-19482 <=> H2O + CPD-19484
  unnamed reaction, rxn47757; MetaCyc RXN-18194
O2 + H+ + 2 Reduced-ferredoxins + 18-oxo candicinolide <=> H2O + 2 Oxidized-ferredoxins + 18-carboxy candicinolide
  unnamed reaction, rxn47758; MetaCyc RXN-15974
Acetyl-CoA + dTDP-3-dimethylamino-3,6-dideoxy-alpha-D-galactopyranose <=> CoA + dTDP-4-acetyl-3-dimethylamino-3,6-dideoxy-alpha-D-galactopyranose
  unnamed reaction, rxn47759; dG'0 1.6 +/- 0.6 kcal/mol (eQuilibrator); MetaCyc RXN-16841
O2 + 2-Oxoglutarate + 4H-1-benzopyran-4-one, 5,8-dihydroxy-6,7-dimethoxy-2-(4-methoxyphenyl)- => CO2 + Succinate + Formaldehyde + H+ + 4H-1-benzopyran-4-one, 5,7,8-trihydroxy-6-methoxy-2-(4-methoxyphenyl)-
  unnamed reaction, rxn47762; MetaCyc RXN-14656
O2 + Cathasterone + Reduced flavin <=> H2O + H+ + Flavin + Teasterone
  unnamed reaction, rxn47763; MetaCyc RXN-716
O2 + 4'-O-Methylnorbelladine + Reduced flavin <=> 2 H2O + H+ + Flavin + (4aR,10bS)-noroxomaritidine
  unnamed reaction, rxn47764; MetaCyc RXN-18127
alpha-Amino acid + 5-L-GLUTAMYL-PEPTIDE <=> H+ + 5-L-Glutamyl amino acid + Peptides-holder
  unnamed reaction, rxn47766; MetaCyc GAMMA-GLUTAMYLTRANSFERASE-RXN
H2O + Aclacinomycin A <=> H+ + Methanol + 15-demethoxy-aclacinomycin A
  unnamed reaction, rxn47767; MetaCyc RXN-14863
Malonyl-acyl-carrierprotein- + Malonyl-acp-methyl-ester <=> CO2 + ACP + 3-Ketoglutaryl-ACP-methyl-ester
  3-oxo-glutaryl-[acp] methyl ester synthase, rxn47768; MetaCyc RXN-11474
H2O + 2-Prime-Ribonucleoside-Monophosphates <=> Phosphate + Ribonucleosides
  unnamed reaction, rxn47769; MetaCyc RXN-17948
Protein-Arginine-Imidazolidine <=> H2O + Protein-Arginine-MGH1
  unnamed reaction, rxn47770; MetaCyc RXN-17636
Oxidized-Factor-F420 + Secondary-Alcohols <=> LONG-CHAIN-KETONE + Reduced-Factor-F420
  unnamed reaction, rxn47773; MetaCyc RXN-15037
H2O + a [protein]-N6-[1,1-(5-adenosylyl-alpha-D-ribose-1,2-di-O-yl)ethyl]-L-lysine <=> Protein-L-lysine + O-Acetyl-ADP-ribose
  unnamed reaction, rxn47774; MetaCyc RXN-19920
O2 + p-Coumaraldehyde + Reduced flavin <=> H2O + H+ + Caffeyl aldehyde + Flavin
  unnamed reaction, rxn47775; MetaCyc RXN-16806
H2O + alpha-D-glucopyranosyl-(1->6)-alpha-D-glucopyranosyl-(1->3)-alpha-D-glucopyranosyl-(1->6)-D-glucopyranose <=> 2 Brachiose
  unnamed reaction, rxn47776; MetaCyc RXN-18151; Rhea 52748, 52749, 52750, 52751
O2 + 2 H+ + 2 Reduced-ferredoxins + 15-methyl-hexadecanoate <=> H2O + 2 Oxidized-ferredoxins + 16-hydroxy-15-methyl-hexadecanoate
  unnamed reaction, rxn47777; MetaCyc RXN-16848
UDP-glucose + 2'-hydroxy 3,7,4'-trimethylquercetin => UDP + H+ + 3,7,4'-trimethylquercetin 2'-O-beta-D-glucoside
  2'-hydroxy 3,7,4'-methylquercetin 2'-O-glucosyltransferase, rxn47778; dG'0 -18.4 +/- 0.5 kcal/mol (eQuilibrator); MetaCyc RXN-13845
D-glucose-1,6-biphosphate + Myosin light chain <=> D-glucose-6-phosphate + [Pyruvate kinase] phosphate
  unnamed reaction, rxn47779; MetaCyc RXN-16998; not balanced as written (MI:C:3/H:6/N:1/O:1/R:1|CI:3)
O2 + 2 H+ + p-Xylene + 2 Reduced-ferredoxins <=> H2O + 4-Tolylcarbinol + 2 Oxidized-ferredoxins
  unnamed reaction, rxn47781; MetaCyc RXN-8579
1-[18-hydroxyoeoyl]-2-[18-hydroxy-linoleoyl]-sn-glycerol + (9Z)-18-hydroxyoctadec-9-enoyl-CoA <=> CoA + tri-acyl estolide
  unnamed reaction, rxn47782; dG'0 -1.3 +/- 0.6 kcal/mol (eQuilibrator); MetaCyc RXN-16119
L-Arabinans <=> 1-5-L-Arabinooligosaccharides
  unnamed reaction, rxn47786; MetaCyc RXN-14891; not balanced as written (MI:C:10/H:16/O:9)
O2 + 2 H+ + 2 Reduced-ferredoxins + 1-stearoyl-2-palmitoyl-glycerol <=> 2 H2O + 2 Oxidized-ferredoxins + 1-oleoyl-2-palmitoyl-glycerol
  unnamed reaction, rxn47787; MetaCyc RXN-16028
3-Methylglutaconyl-CoA + N5-hydroxy-L-ornithine <=> CoA + methylglutaconyl hydroxy ornithine
  hydroxy ornithine acylase, rxn47788; MetaCyc RXN-15950
RNA-with-3-prime-pp-5-prime-A-cap <=> AMP + 2 H+ + Cyclic-Phosphate-Terminated-RNAs
  unnamed reaction, rxn47789; MetaCyc RXN-17928
H2O + Butachlor <=> Optal + Alachlor
  unnamed reaction, rxn47791; MetaCyc RXN-17545
Globoside + UDP-D-galactopyranose <=> UDP + H+ + SSEA3
  unnamed reaction, rxn47794; MetaCyc RXN-18298
O2 + 2 H+ + 1-(9Z,12Z-octadecadienoyl)-2-(3E-hexadecenoyl)-sn-glycero-3-phospho-(1'-sn-glycerol) + 2 Reduced-ferredoxins <=> 2 H2O + 1-(9Z,12Z,15Z-octadecatrienoyl)-2-(3E-hexadecenoyl)-sn-glycero-3-phospho-(1'-sn-glycerol) + 2 Oxidized-ferredoxins
  unnamed reaction, rxn47797; MetaCyc RXN-1727
H2O + 5,6-Epoxy-18R-HEPE <=> Resolvin E1
  unnamed reaction, rxn47798; dG'0 3.8 +/- 0.7 kcal/mol (eQuilibrator); MetaCyc RXN66-497
NADP + (3R)-3-[(1S)-1-hydroxy-5-methylhexyl]-4-(hydroxymethyl)oxolan-2-one <=> NADPH + H+ + (4R)-4-(hydroxymethyl)-3-(5-methylhexanoyl)oxolan-2-one
  unnamed reaction, rxn47800; dG'0 6.3 +/- 0.3 kcal/mol (eQuilibrator); MetaCyc RXN-18643
O2 + Phenacetin + Reduced flavin <=> H2O + H+ + Acetaldehyde + Acetaminophen + Flavin
  unnamed reaction, rxn47801; MetaCyc RXN66-597
UDPglucuronate + 2-methyl-4-(3-methyl-1,4-dioxonaphthalen-2-yl)butanoate <=> UDP + D-glucuronosyl-2-methyl-4-(3-methyl-1,4-dioxonaphthalen-2-yl)butanoate
  unnamed reaction, rxn47802; dG'0 3.6 +/- 0.7 kcal/mol (eQuilibrator); MetaCyc RXN-19678
UDP-glucose + cyanidin 3-O-(beta-D-xylosyl-(1->2)-beta-D-galactoside) <=> UDP + H+ + cyanidin 3-O-(6-O-beta-D-glucosyl-2-O-beta-D-xylosyl-beta-D-galactoside)
  cyanidin 3-O-glactoside 2"-O-xyloside glucosykltransferase, rxn47803; dG'0 -3.0 +/- 0.6 kcal/mol (eQuilibrator); MetaCyc RXN-15321
NAD + 5-(hydroxymethyl)-2-methylphenol <=> NADH + H+ + 3-hydroxy-4-methylbenzaldehyde
  unnamed reaction, rxn47804; dG'0 6.9 +/- 0.3 kcal/mol (eQuilibrator); MetaCyc RXN-16953
H2O + 5-methylbenzimidazolyl cobamide 5'-phosphate <=> Phosphate + 5-methylbenzimidazolyl cobamide
  unnamed reaction, rxn47805; MetaCyc RXN-19324; not balanced as written (MI:-:-2)
2,4,6-trihydroxycinnamoyl-CoA => CoA + Esculetin
  unnamed reaction, rxn47806; MetaCyc RXN-16763
H2O + 3-sulfanylpentan-1-ol-[Cys] conjugate <=> NH3 + Pyruvate + 3-sulfanylpentan-1-ol
  unnamed reaction, rxn47807; dG'0 -0.1 +/- 0.7 kcal/mol (eQuilibrator); MetaCyc RXN-19554; Rhea 64752, 64753, 64754, 64755
preDMB A => desmethylbassianin
  unnamed reaction, rxn47808; MetaCyc RXN-15896; not balanced as written (MI:H:-3/O:1|CI:-1)
UDP-glucose + Beta-D-Glucosyloxy-FAs <=> UDP + H+ + Sophorosyloxy-Fatty-Acids
  unnamed reaction, rxn47809; MetaCyc RXN-13886; not balanced as written (CPDFORMERROR)
ATP + H+ + Photinus luciferin <=> PPi + (D-firefly luciferyl)adenylate
  unnamed reaction, rxn47812; MetaCyc RXN-18847
3 H2O + ginsenoside Rb1 => 3 D-Glucose + (3beta,12beta)-3,12-dihydroxydammar-24-en-20-yl beta-D-glucopyranoside
  unnamed reaction, rxn47813; MetaCyc RXN-14599
3 H+ + Phosphoribosyl-AMP => H2O + N1-(beta-D-ribosyl)adenosine 5'(P1),5''(P2)-cyclic diphosphate
  unnamed reaction, rxn47816; MetaCyc RXN-19504
O2 + Reduced flavin + stellata-2,6,19-triene <=> H2O + H+ + Flavin + stellatic alcohol
  unnamed reaction, rxn47817; MetaCyc RXN-17162
O2 + 2 H+ + 1-18:3-2-18:2-phosphatidylcholine + 2 FERROCYTOCHROME-B5 <=> 2 H2O + 1,2-(9Z,12Z,15Z-octadecatrienoyl)-sn-glycero-3-phosphocholine + 2 FERRICYTOCHROME-B5
  unnamed reaction, rxn47818; MetaCyc RXN-8331
NAD + 2-amino-2-deoxy-D-mannitol <=> NADH + 2 H+ + (2R,3R,4S,5S)1,3,4,5-tetrahydroxy-6-oxohexan-2-aminium
  unnamed reaction, rxn47819; MetaCyc RXN-15664
O2 + Reduced flavin + 16beta-hydroxy-beta-amyrin <=> H2O + H+ + Flavin + 12,13beta-epoxy-16beta-hydroxy-beta-amyrin
  16beta-hydroxy-beta-amyrin epoxidase, rxn47820; MetaCyc RXN-15386
O2 + H+ + 4alpha-formyl-5alpha-cholesta-8-en-3beta-ol + 2 FERROCYTOCHROME-B5 <=> H2O + 4alpha-carboxy-5alpha-cholesta-8-en-3beta-ol + 2 FERRICYTOCHROME-B5
  4alpha-formyl-5alpha-cholesta-8-en-3beta-ol 4-hydroxylase, rxn47822; MetaCyc RXN66-22
DMAPP + lolitriol <=> PPi + lolitrem E
  lolitriol dimethylallyltransferase, rxn47823; MetaCyc RXN-15964
O2 + 2 H+ + 1-(9Z,12Z-octadecenoyl)-2-(9Z,12Z,15Z-octadecatrienoyl)-3-O-[alpha-D-galactosyl-(1->6)-O-beta-D-galactosyl]-sn-glycerol + 2 Reduced-ferredoxins <=> 2 H2O + 1,2-(9Z,12Z,15Z-octadecatrienoyl)-3-O-[alpha-D-galactosyl-(1->6)-O-beta-D-galactosyl]-sn-glycerol + 2 Oxidized-ferredoxins
  unnamed reaction, rxn47824; MetaCyc RXN-8314
O2 + Reduced-flavodoxins + 7-8-Dihydroxyacyl-acyl-carrier-proteins <=> 2 H2O + Oxidized-flavodoxins + n-Alkanals + 7-Oxoheptanoyl-ACPs
  unnamed reaction, rxn47825; MetaCyc RXN-13991; not balanced as written (MI:C:-3/H:-4)
O2 + Reduced flavin + levopimaradienol <=> H2O + H+ + Flavin + levopiramadiene-diol
  unnamed reaction, rxn47826; MetaCyc RXN-8517
2 H+ + Orotate + 2 e- <=> (nothing)
  unnamed reaction, rxn47828; MetaCyc RXN0-6490; not balanced as written (MI:C:-5/H:-5/N:-2/O:-4/R:-2|CI:-1)
2 H+ + 7-O-methylluteone epoxide <=> Dihydrofurano-Derivatives
  unnamed reaction, rxn47829; MetaCyc RXN-14894; not balanced as written (CI:-2)
4 H2O + Pedunculagin <=> D-Glucose + 3 H+ + 2 3,4,5,3',4',5'-hexahydroxydiphenate
  ellagitannin acyl esterase, rxn47832; MetaCyc RXN-16521
2 trichloromethyl radical + Donor-H2 <=> 2 H+ + 2 Cl- + Acceptor + 2 dichlorocarbene
  unnamed reaction, rxn47833; MetaCyc RXN-8406; not balanced as written (CPDFORMERROR)
ATP + Proteins-L-Threonines <=> ADP + H+ + Protein-Phosphothreonines
  unnamed reaction, rxn47835; MetaCyc 2.7.12.2-RXN, RXN-14906
O2 + (15R)-hydroxyeicosapentaenoate => 15 epi-lipoxin A4
  unnamed reaction, rxn47836; MetaCyc RXN66-488
Glycerophosphoglycerol + 2-ACYL-GPE <=> Glycerophosphoethanolamine + Lysophospholipids
  unnamed reaction, rxn47837; MetaCyc RXN0-7122; not balanced as written (MI:C:-3/H:-7/O:-2/R:1)
H2O + CoA + Chrysanthemyl diphosphate => PPi + 4 H+ + (1R,3R)-chrysanthemoyl CoA
  unnamed reaction, rxn47839; MetaCyc RXN-12676; not balanced as written (CI:4)
NADH + O2 + H+ + Nitrobenzol => NAD + Nitrite + Catechol
  unnamed reaction, rxn47840; MetaCyc RXN-3661; Rhea 46508, 46509, 46510, 46511
Charged-LEU-tRNAs + L-Glutamyl-Peptides <=> LEU-tRNAs + N-terminal-L-leucyl-L-glutamyl-Protein
  unnamed reaction, rxn47841; MetaCyc RXN-17898
Cysteinyldopa => H2O + H+ + 1,4-benzothiazinyl-alanine
  unnamed reaction, rxn47843; MetaCyc RXN-14186
4-Coumaroyl-CoA + p-Coumaryl alcohol <=> CoA + 4-coumaryl-4-coumarate
  coumarate acyltransferase, rxn47844; dG'0 -1.3 +/- 0.6 kcal/mol (eQuilibrator); MetaCyc RXN-16366
2 NADH + 2 O2 + 2 H+ + Zeaxanthin => 2 H2O + 2 NAD + Nostoxanthin
  unnamed reaction, rxn47845; MetaCyc RXN-14018
UDP-D-galactopyranose + Gal-1-2-alpha-1-6-oligomannan <=> UDP + H+ + Pombe-galactomannans
  unnamed reaction, rxn47846; MetaCyc RXN-19357
NADH + O2 + (+)-perillyl aldehyde => H2O + NAD + (+)-perillate
  unnamed reaction, rxn47847; MetaCyc RXN-11462
2 NADH + 2 O2 + 2 H+ + beta-Carotene => 2 H2O + 2 NAD + (2R,2'R)-beta-carotene-2,2'-diol
  unnamed reaction, rxn47848; MetaCyc RXN-14019
Acetyl-CoA + L-methionyl-L-leucyl-Protein <=> CoA + H+
  unnamed reaction, rxn47849; MetaCyc RXN-17854; not balanced as written (MI:C:-13/H:-23/N:-2/O:-3/R:-1/S:-1)
H+ + Cl- + Oxidized glutathione + Quinol <=> 2 GSH
  unnamed reaction, rxn47850; MetaCyc RXN-12506; not balanced as written (MI:C:-6/Cl:-1/H:-5/O:-2)
UDP-glucose + n-methylthioalkylhydroximate <=> UDP + H+ + Desulfoaliphaticglucosinolates
  unnamed reaction, rxn47851; MetaCyc RXN-18178
H2O + Purine + Acceptor <=> 8-hydroxypurine + Donor-H2
  unnamed reaction, rxn47853; MetaCyc RXN-8753; not balanced as written (CPDFORMERROR)
2-[4-(methylsulfanyl)butyl]-thiohydroximate-O-sulfate => Sulfate + S + 5-(methylsulfanyl)pentanenitrile
  unnamed reaction, rxn47855; MetaCyc RXN-18223; Rhea 69328, 69329, 69330, 69331
H+ + Aminomalonate => CO2 + Glycine
  unnamed reaction, rxn47857; dG'0 -3.1 +/- 0.8 kcal/mol (Group contribution); MetaCyc RXN-19770
H2O + Alpha-D-Glucuronides <=> Glucuronate + Alcohols
  unnamed reaction, rxn47858; MetaCyc 3.2.1.139-RXN
2 O2 + 2 Reduced flavin + CPD-19821 <=> 3 H2O + 3 H+ + 2 Flavin + 12-carboxyjasmonoyl-L-amino-acids
  unnamed reaction, rxn47860; MetaCyc RXN-18490
NADP + Zymosterol <=> NADPH + H+ + 26,27-dehydrozymosterol
  unnamed reaction, rxn47861; MetaCyc RXN-16214
NAD + (4S)-4-Hydroxy-L-isoleucine <=> NADH + H+ + (2S,3R)-2-amino-3-methyl-4-ketopentanoate
  unnamed reaction, rxn47862; dG'0 6.4 +/- 0.3 kcal/mol (eQuilibrator); MetaCyc RXN-13637
H2O + Man9GlcNAc2-proteins <=> Protein-L-Aspartates + alpha-D-Man-(1->2)-alpha-D-Man-(1->2)-alpha-D-Man-(1->3)-[alpha-D-Man-(1->2)-alpha-D-Man-(1->3)-[alpha-D-Man-(1->2)-alpha-D-Man-(1->6)]-alpha-D-Man-(1->6)]-beta-D-Man-(1->4)-beta-D-GlcNAc-(1->4)-alpha-D-glucosaminylamine
  unnamed reaction, rxn47863; MetaCyc RXN-18912
2-Dehydro-D-glucose <=> H2O + 2-(dihydroxymethyl)-2-hydroxy-2H-pyran-3(6H)-one
  unnamed reaction, rxn47866; MetaCyc RXN-16610
Diketol + Donor-H2 <=> 3beta,5beta-Ketodiol + Acceptor
  3-dehydroecdysteroid 3beta-reductase, rxn47867; MetaCyc RXN-14676; not balanced as written (CPDFORMERROR)
valienone-7-phosphate + Donor-H2 <=> Acceptor + valienol 7-phosphate
  unnamed reaction, rxn47868; MetaCyc RXN-17376; not balanced as written (CPDFORMERROR)
2-Oxoglutarate + 2-hydroxy-4-amino butylate <=> L-Glutamate + 2-hydroxy-4-oxobutanoate
  unnamed reaction, rxn47870; dG'0 -0.1 +/- 0.5 kcal/mol (eQuilibrator); MetaCyc RXN-19374
UDP-glucose + decaprenoxanthin beta-D-glucoside <=> UDP + H+ + decaprenoxanthin di-(beta-D)-glucoside
  unnamed reaction, rxn47871; dG'0 -3.0 +/- 0.6 kcal/mol (eQuilibrator); MetaCyc RXN-19174
PRENSCO <=> Dehydroalanine + 1-propenylsulfenate
  unnamed reaction, rxn47872; MetaCyc RXN-8909
L-Cysteine <=> H+ + H2S + Dehydroalanine
  unnamed reaction, rxn47875; MetaCyc RXN-15129; Rhea 43036, 43037, 43038, 43039
Malonyl-acyl-carrierprotein- + a cis-delta13-C32:1-[acp] <=> CO2 + ACP + a cis-delta15-3-oxo-C34:1-[acp]
  cis-delta15-3-oxo-C34:1-[acyl-carrier protein] synthase, rxn47877; MetaCyc RXN1G-324
4 GDP-mannose + Man3-GlcNAc-PP-undecaprenol <=> 4 GDP + 4 H+ + alpha-D-Man-(1->3)-alpha-D-Man-(1->3)-alpha-D-Man-(1->2)-alpha-D-Man-(1->2)-alpha-D-Man-(1->3)-alpha-D-Man-(1->3)-alpha-Man-(1->3)-alpha-D-GlcNAc-diphospho-ditrans,octacis-undecaprenol
  unnamed reaction, rxn47878; MetaCyc RXN-18774
NADH + H+ + 3-oxo-(5Z)-dodecenoyl-CoA <=> NAD + (S)-3-hydroxy-(5Z)-dodecenoyl-CoA
  unnamed reaction, rxn47879; dG'0 -6.4 +/- 0.3 kcal/mol (eQuilibrator); MetaCyc RXN-17798
CoA + Octanoyl-ACP <=> Octanoyl-CoA + ACP
  octanoyl-ACP:CoA transferase, rxn47880; MetaCyc RXN-14954
Glycine + Cinnamoyl-CoA <=> CoA + H+ + 2-[(2E)-3-phenylprop-2-enamido]acetate
  unnamed reaction, rxn47882; dG'0 -5.8 +/- 0.7 kcal/mol (eQuilibrator); MetaCyc RXN-15658
UDP-glucose + 19-O-beta-glucopyranosyl-steviol <=> UDP + H+ + 1-o-[(5
  19-O-beta-glucopyranosyl steviol 13-O-glucosyltransferase, rxn47883; MetaCyc RXN-13521
H2O + 2-chloro-N-(2,6-diethylphenyl)acetamide <=> H+ + Chloroacetic acid + DEA
  unnamed reaction, rxn47886; MetaCyc RXN-17540
UDP-glucose + (+)-sesaminol 2-O-beta-D-gentiobioside <=> UDP + H+ + (+)-sesaminol 2-O-beta-D-glucosyl (1->2)-O-[beta-D-glucosyl (1->6)]-beta-D-glucoside
  sesaminol 2-O-gentiobioside 1,2-glucosyltransferase, rxn47887; dG'0 -1.4 +/- 0.6 kcal/mol (eQuilibrator); MetaCyc RXN-13820
H2O + Ginsenoside Re <=> L-Rhamnose + Sanchinoside C1
  unnamed reaction, rxn47888; dG'0 -2.3 +/- 0.5 kcal/mol (eQuilibrator); MetaCyc RXN-14583
2 ATP + H+ + 2 Cob(II)yrinate diamide + Reduced-Flavoproteins <=> 2 Triphosphate + 2 Adenosyl cobyrinate diamide + Oxidized-Flavoproteins
  unnamed reaction, rxn47890; MetaCyc RXN-19339; not balanced as written (MI:-:-10/H:2|CI:4)
GLUCOSAMINYL-13-N-ETCETERA-GALACTOSAMINY + UDP-D-galactopyranose <=> UDP + H+ + CPD-19686
  unnamed reaction, rxn47891; MetaCyc RXN-18304
3,4,3',4'-tetrahydroxy-4-keto-beta,beta-carotene => H2O + 3,3'-dihydroxy-4,4'-diketo-beta,beta-carotene
  unnamed reaction, rxn47895; MetaCyc RXN-18969
7-Aminomethyl-7-carbaguanine + 16S-rRNA-guanine-1207 <=> Guanine + tRNA-with-7-aminomethyl-7-deazaguanine
  unnamed reaction, rxn47896; MetaCyc RXN0-1321
O2 + Reduced flavin + oleanolic aldehyde <=> H2O + 2 H+ + Flavin + Caryophyllin
  unnamed reaction, rxn47897; MetaCyc RXN-13505
ATP + (2R,3S)-2-octyl-3-hydroxydodecanoate <=> PPi + AMP + 4-nonyl-3-octyl-oxetan-2-one
  unnamed reaction, rxn47898; MetaCyc RXN-18573
ACP + (L-tryptophanyl)adenylate <=> AMP + H+ + Trp-Tryptophanyl-Carrier-Proteins
  unnamed reaction, rxn47899; MetaCyc RXN-19476; not balanced as written (MI:C:3/H:4/N:1/O:1/R:1|CI:2)
H2O + Halima-5(6),13-dien-15-yl diphosphate => PPi + (13R)-edaxadiene
  unnamed reaction, rxn47900; MetaCyc RXN-14039; Rhea 31787, 31788, 31789, 31790
ATP + ACP + Medium-chain-fatty-acids <=> PPi + AMP + Medium-Chain-Acyl-ACPs
  unnamed reaction, rxn47901; MetaCyc RXN-16469; not balanced as written (MI:C:3/H:4/N:1/O:1/R:1|CI:2)
O2 + Reduced flavin + 7beta-hydroxythalianol <=> 2 H2O + H+ + Flavin + desaturated 7beta-hydroxythalianol
  unnamed reaction, rxn47902; MetaCyc RXN-9637
UDP-glucose + Dammarenediol II <=> UDP + H+ + (20S)-20-O-beta-(D-glucosyl)-3-hydroxydammarene
  unnamed reaction, rxn47903; MetaCyc RXN-19702
ATP + L-Threonine + tabtoxinine-beta-lactam <=> PPi + AMP + H+ + beta-tabtoxin
  unnamed reaction, rxn47904; MetaCyc RXN-19254
L-1-phosphatidyl-inositols + MIPC <=> 1,2-Diacyl-sn-glycerol + M(IP)2C
  unnamed reaction, rxn47905; MetaCyc RXN3O-680
Hydrogen oxide + indole-3-propionate => H2O + 3-(1H-indol-3-yl)propanoate cation radical
  unnamed reaction, rxn47907; MetaCyc RXN-19899